Left side:
- hexadecanoyl-CoA [palmitoyl-CoA(4−)]: CHEBI:57379; formula C37H62N7O17P3S, charge -4; SMILES CCCCCCCCCCCCCCCC(=O)SCCNC(=O)CCNC(=O)[C@H](O)C(C)(C)COP(=O)([O-])OP(=O)([O-])OC[C@H]1O[C@@H](n2cnc3c(N)ncnc32)[C@H](O)[C@@H]1OP(=O)([O-])[O-]
- O2 [dioxygen]: CHEBI:15379; formula O2, charge 0; SMILES O=O
Right side:
- (2E)-hexadecenoyl-CoA [(E)-hexadec-2-enoyl-CoA(4−)]: CHEBI:61526; formula C37H60N7O17P3S, charge -4; SMILES CCCCCCCCCCCCC/C=C/C(=O)SCCNC(=O)CCNC(=O)[C@H](O)C(C)(C)COP(=O)([O-])OP(=O)([O-])OC[C@H]1O[C@@H](n2cnc3c(N)ncnc32)[C@H](O)[C@@H]1OP(=O)([O-])[O-]
- H2O2 [hydrogen peroxide]: CHEBI:16240; formula H2O2, charge 0; SMILES OO
Reaction SMILES (left to right): CCCCCCCCCCCCCCCC(=O)SCCNC(=O)CCNC(=O)[C@H](O)C(C)(C)COP(=O)([O-])OP(=O)([O-])OC[C@H]1O[C@@H](N2C=NC3=C2N=CN=C3N)[C@H](O)[C@@H]1OP(=O)([O-])[O-].O=O>>CCCCCCCCCCCCC/C=C/C(=O)SCCNC(=O)CCNC(=O)[C@H](O)C(C)(C)COP(=O)([O-])OP(=O)([O-])OC[C@H]1O[C@@H](N2C=NC3=C2N=CN=C3N)[C@H](O)[C@@H]1OP(=O)([O-])[O-].[H]OO[H]
Status: approved, chemically balanced.

Enzymes curated in Swiss-Prot (16 proteins, 9 organisms):
- Caenorhabditis elegans: acox-1.1, Acyl-coenzyme A oxidase acox-1.1 (O62140; experimental; PMID:27551084)
- Homo sapiens (Human): ACOX3, Peroxisomal acyl-coenzyme A oxidase 3 (O15254; physiological direction left-to-right; curator inference; PMID:29287774); ACOX1, Peroxisomal acyl-coenzyme A oxidase 1 (Q15067; physiological direction left-to-right; experimental; PMID:17458872, PMID:17603022, PMID:20195242, PMID:7876265); ACOX2, Peroxisomal acyl-coenzyme A oxidase 2 (Q99424; physiological direction left-to-right; experimental; PMID:29287774)
- Phascolarctos cinereus (Koala): ACOX1, Peroxisomal acyl-coenzyme A oxidase 1 (Q8HYL8; physiological direction left-to-right; experimental; PMID:12758125)
- Rattus norvegicus (Rat): Acox1, Peroxisomal acyl-coenzyme A oxidase 1 (P07872; physiological direction left-to-right; curator inference; PMID:1400324); Acox2, Peroxisomal acyl-coenzyme A oxidase 2 (P97562; physiological direction left-to-right; by similarity); Acox3, Peroxisomal acyl-coenzyme A oxidase 3 (Q63448; physiological direction left-to-right; curator inference; PMID:1400324)
- Bos taurus (Bovine): ACOX1, Peroxisomal acyl-coenzyme A oxidase 1 (Q3SZP5; physiological direction left-to-right; by similarity)
- Cavia porcellus (Guinea pig): ACOX1, Peroxisomal acyl-coenzyme A oxidase 1 (Q9Z1N0; physiological direction left-to-right; by similarity)
- Mus musculus (Mouse): Acox3, Peroxisomal acyl-coenzyme A oxidase 3 (Q9EPL9; physiological direction left-to-right; by similarity); Acox2, Peroxisomal acyl-coenzyme A oxidase 2 (Q9QXD1; physiological direction left-to-right; by similarity); Acox1, Peroxisomal acyl-coenzyme A oxidase 1 (Q9R0H0; physiological direction left-to-right; curator inference; PMID:20195242)
- Oryctolagus cuniculus (Rabbit): ACOX2, Peroxisomal acyl-coenzyme A oxidase 2 (O02767; physiological direction left-to-right; by similarity)
- Pongo abelii (Sumatran orangutan) (Pongo pygmaeus abelii): ACOX3, Peroxisomal acyl-coenzyme A oxidase 3 (Q5RAU0; physiological direction left-to-right; by similarity); ACOX1, Peroxisomal acyl-coenzyme A oxidase 1 (Q5RC19; physiological direction left-to-right; by similarity)

Literature: PMID:27551084, PMID:1400324, PMID:17603022

These participants make up RHEA:40167: hexadecanoyl-CoA + O2 = (2E)-hexadecenoyl-CoA + H2O2
Gene Ontology function: GO:0120524 long-chain fatty acyl-CoA oxidase activity
Specific form of: a long-chain 2,3-saturated fatty acyl-CoA + O2 = a long-chain (2E)-enoyl-CoA + H2O2 (RHEA:78851)
